PhnF regulon
Sulfitobacter sp. EE-36, RegPrecise 3

Biological process: Phosphonate utilization
Regulator family: GntR/Others
Regulator locus tag: EE36_08868
Regulog: PhnF - Rhodobacterales
Regulator type: Transcription factor
Regulation mode: repressor
Size: 8 genes in 2 operons
Method: comparative genomics reconstruction; positions are relative to the first gene's start codon

Regulated operons:
Operon phnG-phnH-phnI-phnJ-phnK-phnL-phnN
  Site: TTGTCTAGTTGTATAGACAA at -37 (score 6.2)
  phnG (EE36_08873): Methylphosphonate degradation complex, carbon-phosphorus lyase subunit PhnG
  phnH (EE36_08878): Methylphosphonate degradation complex, carbon-phosphorus lyase subunit PhnH
  phnI (EE36_08883): Methylphosphonate degradation complex, carbon-phosphorus lyase subunit PhnI
  phnJ (EE36_08888): Methylphosphonate degradation complex, carbon-phosphorus lyase subunit PhnJ
  phnK (EE36_08893): Methylphosphonate degradation complex, carbon-phosphorus lyase subunit PhnK
  phnL (EE36_08898): Methylphosphonate degradation complex, carbon-phosphorus lyase subunit PhnL
  phnN (EE36_08903): Ribose 1,5-bisphosphokinase activity (phosphoribosyl diphosphate forming)
Operon phnF
  Site: TTGTCTATACAACTAGACAA at -76 (score 6)
  phnF (EE36_08868): Transcriptional regulator for phosphonate utilization, GntR family
